EC 3.4.24.35: gelatinase B (BRENDA) (part 6 of 8)
Reaction: Cleavage of gelatin types I and V and collagen types IV and V

Yanti, S.C.; Anggakusuma, S.C.; Gwon, S.H.; Hwang, J.K. Kaempferia pandurata Roxb. inhibits Porphyromonas gingivalis supernatant-induced matrix metalloproteinase-9 expression via signal transduction in human oral epidermoid cells (2009), J. Ethnopharmacol., 123, 315-324.
Organisms: Homo sapiens
Substrates and products: Gelatin + H2O -> ?
Expression: down-regulated (the ethanolic extract from Kaempferia pandurata significantly decreases MMP-9 expression at both protein and mRNA levels in a dose-dependent manner(0.002-0.01 mg/ml). Treatment of ethanolic Kaempferia pandurata extract at 0.002, 0.005 and 0.01 mg/ml shows decreases in MMP-9 mRNA levels up to 10%, 13%, and 45%, respectively. Kaempferia pandurata interfers Porphyromonas gingivalis supernatant-induced MMP-9 expression in the oral epidermoid cell line ATCC CCL-17); up-regulated (10% (v/v) Porphyromonas gingivalis supernatant induces about 2.5fold increased MMP-9 expression in human oral epidermoid cells)
Source tissue: KB cell
Molecular weight: 92000 Da (SDS-PAGE)
Names used: matrix metalloproteinase-9; MMP-9

Kim, S.; Kim, S.H.; Hur, S.M.; Lee, S.K.; Kim, W.W.; Kim, J.S.; Kim, J.H.; Choe, J.H.; Nam, S.J.; Lee, J.E.; Yang, J.H. Silibinin prevents TPA-induced MMP-9 expression by down-regulation of COX-2 in human breast cancer cells (2009), J. Ethnopharmacol., 126, 252-257.
Organisms: Homo sapiens
Substrates and products: Gelatin + H2O -> ?
Expression: down-regulated (silibinin suppresses 12-O-tetradecanoyl phorbol-13-acetate-induced MMP-9 expression through inhibition of COX-2 (106% decrease of expression at 0.2 mM silibinin), 12-O-tetradecanoyl phorbol-13-acetate-induced MMP-9 expression is inhibited by celecoxib in a dose-dependent fashion, 12-O-tetradecanoyl phorbol-13-acetate-induced MMP-9 expression is decreased by UO126); up-regulated (the level of MMP-9 expression was significantly increased by 4945% and 4412% of the control level following treatment with 20 nM 12-O-tetradecanoyl phorbol-13-acetate in breast cancer cells)
Source tissue: breast cancer cell; MCF-7 cell; MDA-MB-231 cell
Names used: matrix metalloproteinase-9; MMP-9

Liu, G.; Wang, B.; Zhang, J.; Jiang, H.; Liu, F. Total panax notoginsenosides prevent atherosclerosis in apolipoprotein E-knockout mice: Role of downregulation of CD40 and MMP-9 expression (2009), J. Ethnopharmacol., 126, 350-354.
Organisms: Mus musculus
Expression: down-regulated (total Panax notoginsenosides downregulate expression of MMP-9 apolipoprotein E-knockout mice)
Source tissue: serum
Names used: matrix metalloproteinase-9; MMP-9

Sheng, F.; Cheng, L.; Zeng, Q.; Gao, W. Increased expression and activity of MMP-9 in C-reactive protein-induced human THP-1 mononuclear cells is related to activation of nuclear factor kappa-B (2009), J. Huazhong Univ. Sci. Technol. Med. Sci., 29, 399-403.
Organisms: Homo sapiens
Expression: up-regulated (C-reactive protein increases the expression and activity of MMP-9 in a dose-dependent manner in human THP-1 cells)
Source tissue: THP-1 cell
Application: medicine (down-regulation of the expression and activity of MMP-9 is a treatment alternative for plaque stabilization by inhibiting the nuclear factor-kappaB activation)
Names used: matrix metalloproteinase-9; MMP-9

De Paiva, C.S.; Yoon, K.C.; Pangelinan, S.B.; Pham, S.; Puthenparambil, L.M.; Chuang, E.Y.; Farley, W.J.; Stern, M.E.; Li, D.Q.; Pflugfelder, S.C. Cleavage of functional IL-2 receptor alpha chain (CD25) from murine corneal and conjunctival epithelia by MMP-9 (2009), J. Inflamm., 6, 31.
Organisms: Mus musculus
Substrates and products: CD25 + H2O -> ? (CD25 is proteolytic cleaved to its soluble form by MMP-9); Gelatin + H2O -> ?
Inhibitors (-): doxycycline
Names used: matrix metalloproteinase-9; MMP-9

Lolmede, K.; Campana, L.; Vezzoli, M.; Bosurgi, L.; Tonlorenzi, R.; Clementi, E.; Bianchi, M.E.; Cossu, G.; Manfredi, A.A.; Brunelli, S.; Rovere-Querini, P. Inflammatory and alternatively activated human macrophages attract vessel-associated stem cells, relying on separate HMGB1- and MMP-9-dependent pathways (2009), J. Leukoc. Biol., 85, 779-787.
Organisms: Homo sapiens
Substrates and products: Gelatin + H2O -> ?
Function: physiological function (the recruitment of mesoangioblasts requires the secretion of MMP-9 by M2 cells)
Source tissue: macrophage
Molecular weight: 72000 Da (active form of MMP-9, SDS-PAGE); 92000 Da (inactive form of MMP-9, SDS-PAGE)
Names used: gelatinase B; matrix metalloproteinase-9; MMP-9

Zambuzzi, W.F.; Paiva, K.B.; Menezes, R.; Oliveira, R.C.; Taga, R.; Granjeiro, J.M. MMP-9 and CD68(+) cells are required for tissue remodeling in response to natural hydroxyapatite (2009), J. Mol. Histol., 40, 301-309.
Organisms: Rattus norvegicus
Function: physiological function (MMP-9 is required for tissue remodeling in response to natural hydroxyapatite)
Source tissue: fibroblast; macrophage
Names used: matrix metalloproteinase-9; MMP-9

Catalan, V.; Gomez-Ambrosi, J.; Rodriguez, A.; Ramirez, B.; Silva, C.; Rotellar, F.; Gil, M.J.; Cienfuegos, J.A.; Salvador, J.; Fruehbeck, G. Increased adipose tissue expression of lipocalin-2 in obesity is related to inflammation and matrix metalloproteinase-2 and metalloproteinase-9 activities in humans (2009), J. Mol. Med., 87, 803-813.
Organisms: Homo sapiens
Function: physiological function (lipocalin-2 is associated with MMP-9 activity)
Expression: up-regulated (obese individuals show increased activity of MMP-9/LCN2 complex, while a positive correlation between MMP-9 activity and body mass index is observed)
Source tissue: blood plasma
Names used: matrix metalloproteinase-9; MMP-9

Liu, W.; Hendren, J.; Qin, X.J.; Shen, J.; Liu, K.J. Normobaric hyperoxia attenuates early blood-brain barrier disruption by inhibiting MMP-9-mediated occludin degradation in focal cerebral ischemia (2009), J. Neurochem., 108, 811-820.
Organisms: Rattus norvegicus
Substrates and products: Gelatin + H2O -> ?; occludin + H2O -> ?
Inhibitors (-): BB1101 (MMP inhibitor); GM6001 (MMP inhibitor, complete inhibition at 0.025 mM)
Function: physiological function (MMP-9- mediated occludin degradation represents an important mechanism for blood brain barrier disruption in ischemic stroke)
Expression: down-regulated (normobaric hyperoxia inhibits MMP-9-mediated occludin degradation in the ischemic hemispheric microvessels); up-regulated (ischemia and reperfusion induce an upregulation of MMP-9 in the ischemic hemispheric microvessels)
Source tissue: brain; microvessel; telencephalon
Names used: matrix metalloproteinase-9; MMP-9

Fernandes, K.S.; Brum, D.G.; Sandrim, V.C.; Guerreiro, C.T.; Barreira, A.A.; Tanus-Santos, J.E. Matrix metalloproteinase-9 genotypes and haplotypes are associated with multiple sclerosis and with the degree of disability of the disease (2009), J. Neuroimmunol., 214, 128-131.
Organisms: Homo sapiens
Variants: no difference in MMP-9 C-1562T polymorphism is observed between multiple sclerosis and healthy subjects, whereas (CA)n genotypes and alleles are associated with multiple sclerosis
Names used: matrix metalloproteinase-9; MMP-9

Pul, R.; Kopadze, T.; Skripuletz, T.; Voss, E.V.; Kieseier, B.C.; Stangel, M. Polyclonal immunoglobulins (IVIg) induce expression of MMP-9 in microglia (2009), J. Neuroimmunol., 217, 46-50.
Organisms: Rattus norvegicus
Substrates and products: Gelatin + H2O -> ?
Expression: F(ab')2 fragments or stimulation with lipopolysaccharide have no effect on MMP-9 production; up-regulated (polyclonal immunoglobulins (IVIg) induce expression of MMP-9 in microglia)
Source tissue: microglial cell
Names used: matrix metalloproteinase-9; MMP-9

Ichiyama, T.; Takahashi, Y.; Matsushige, T.; Kajimoto, M.; Fukunaga, S.; Furukawa, S. Serum matrix metalloproteinase-9 and tissue inhibitor of metalloproteinase-1 levels in non-herpetic acute limbic encephalitis (2009), J. Neurol., 256, 1846-1850.
Organisms: Homo sapiens
Inhibitors (-): Tissue inhibitor of metalloproteinase-1
Function: physiological function (MMP-9 plays an important role in the function of the blood-brain barrier, the prolonged imbalance of MMP-9 and tissue inhibitor of metalloproteinase 1 is associated with the pathogenesis of non-herpetic acute limbic encephalitis)
Expression: up-regulated (serum MMP-9 concentrations are significantly higher in patients with non-herpetic acute limbic encephalitis in acute and convalescent stages than in control patients)
Source tissue: serum
Names used: matrix metalloproteinase-9; MMP-9

Amaro, S.; Obach, V.; Cervera, A.; Urra, X.; Gomez-Choco, M.; Planas, A.M.; Chamorro, A. Course of matrix metalloproteinase-9 isoforms after the administration of uric acid in patients with acute stroke: a proof-of-concept study (2009), J. Neurol., 256, 651-656.
Organisms: Homo sapiens
Function: physiological function (activated MMP-9 degrades components of the neurovascular unit, mediates blood-brain barrier leakage, and facilitates brain edema and hemorrhage)
Expression: down-regulated (active treatment with uric acid (0.5 or 1.0 mg) is associated with reduced levels of active MMP-9 at the end of infusion)
Source tissue: blood
Names used: Matrix metalloproteinase 9; MMP-9

Liu, C.H.; You, Z.; Liu, C.M.; Kim, Y.R.; Whalen, M.J.; Rosen, B.R.; Liu, P.K. Diffusion-weighted magnetic resonance imaging reversal by gene knockdown of matrix metalloproteinase-9 activities in live animal brains (2009), J. Neurosci., 29, 3508-3517.
Organisms: Mus musculus
Protein: Q2M4J5
Function: physiological function (expression of MMP-9 mRNA is associated with abnormal apparent diffusion coefficient after global cerebral ischemia)
Expression: up-regulated (superparamagnetic iron oxide nanoparticle-mmp9 retention in global cerebral ischemia animals shows that striatal mmp-9 mRNA expression is 2fold greater than that of the control group and the elevation in cortical mmp-9 mRNA is less than 2fold in live brains, global cerebral ischemia in mice induces MMP-9 activity in regions with hyperintense diffusion-weighted imaging)
Source tissue: brain cortex; corpus striatum
Names used: matrix metalloproteinase-9; MMP-9

Michaluk, P.; Mikasova, L.; Groc, L.; Frischknecht, R.; Choquet, D.; Kaczmarek, L. Matrix metalloproteinase-9 controls NMDA receptor surface diffusion through integrin beta1 signaling (2009), J. Neurosci., 29, 6007-6012.
Organisms: Rattus norvegicus
Function: physiological function (matrix metalloproteinase-9 controls N-methyl-D-aspartate receptor surface diffusion through integrin beta1 signaling, enzymatic activity of MMP-9 increases lateral diffusion of NR1- N-methyl-D-aspartate receptors without cleavage of NR subunits, MMP-9 does not affect GluR2-alpha-amino-3-hydroxy-5-methyl-4-isoxazole-propionic acid receptor surface diffusion, MMP-9 affects N-methyl-D-aspartate receptors lateral diffusion via integrin signaling)
Source tissue: hippocampus; neuron
Variants: E402A (inactive)
Names used: matrix metalloproteinase-9; MMP-9

Reyes, R.; Guo, M.; Swann, K.; Shetgeri, S.U.; Sprague, S.M.; Jimenez, D.F.; Barone, C.M.; Ding, Y. Role of tumor necrosis factor-alpha and matrix metalloproteinase-9 in blood-brain barrier disruption after peripheral thermal injury in rats (2009), J. Neurosurg., 110, 1218-1226.
Organisms: Rattus norvegicus
Substrates and products: Gelatin + H2O -> ?
Inhibitors (-): doxycycline
Function: physiological function (MMP-9 plays a causative role in blood-brain barrier disruption after peripheral thermal injury)
Expression: up-regulated (there are significant increases in MMP-9 protein expression and enzyme activity 7 h after thermal injury)
Names used: matrix metalloproteinase-9; MMP-9

Park, J.W.; Hong, J.S.; Lee, K.S.; Kim, H.Y.; Lee, J.J.; Lee, S.R. Green tea polyphenol (-)-epigallocatechin gallate reduces matrix metalloproteinase-9 activity following transient focal cerebral ischemia (2009), J. Nutr. Biochem., 21, 1038-1044.
Organisms: Mus musculus
Substrates and products: Gelatin + H2O -> ?
Expression: down-regulated (50 mg/kg (-)-epigallocatechin gallate administration significantly inhibits the induction of the active form of MMP-9); up-regulated (there is an increase in the active form of MMP-9 after ischemia)
Source tissue: brain cortex; corpus striatum
Molecular weight: 97000 Da (active form of MMP-9, SDS-PAGE)
Names used: matrix metalloproteinase-9; MMP-9

Mizoguchi, H.; Takuma, K.; Fukuzaki, E.; Ibi, D.; Someya, E.; Akazawa, K.H.; Alkam, T.; Tsunekawa, H.; Mouri, A.; Noda, Y.; Nabeshima, T.; Yamada, K. Matrix metalloprotease-9 inhibition improves amyloid beta-mediated cognitive impairment and neurotoxicity in mice (2009), J. Pharmacol. Exp. Ther., 331, 14-22.
Organisms: Mus musculus
Natural substrates and products: chondroitin sulfate proteoglycan + H2O -> ?; collagen type IV + H2O -> ?; collagen type V + H2O -> ?; Laminin + H2O -> ?
Substrates and products: Gelatin + H2O -> ?
Function: malfunction (matrix metalloprotease-9 inhibition improves amyloid beta-mediated cognitive impairment and neurotoxicity in mice); physiological function (MMP-9 plays a causal role in amyloid beta-induced cognitive impairment and neurotoxicity)
Expression: up-regulated (the intracerebroventricular injection of amyloid beta25-35, amyloid beta1-40, and amyloid beta1-42, but not amyloid beta40-1, transiently increases MMP-9 activity and protein expression in the hippocampus, the expression of MMP-9 is increased in both neurons and glial cells in the hippocampus after amyloid beta treatment)
Source tissue: hippocampus
Molecular weight: 105000 Da (the molecular mass of recombinant MMP-9 is approximately 105000 Da, SDS-PAGE)
Names used: matrix metalloproteinase-9; MMP-9

Kakimoto, K.; Takai, S.; Murano, M.; Ishida, K.; Yoda, Y.; Inoue, T.; Jin, D.; Umegaki, E.; Higuchi, K. Significance of chymase-dependent matrix metalloproteinase-9 activation on indomethacin-induced small intestinal damages in rats (2010), J. Pharmacol. Exp. Ther., 332, 684-689.
Organisms: Rattus norvegicus
Substrates and products: Gelatin + H2O -> ?
Activators (+): chymase (chymase converts promatrix metalloproteinase-9 to matrix metalloproteinase-9)
Expression: down-regulated (in the extract from the small intestine 24 h after indomethacin administration, the MMP-9 activation is significantly attenuated by 10 mg/kg 2-[4-(5-fluoro-3-methylbenzo[b]thiophen-2-yl)sulfonamido-3-methanesulfonylphenyl] thiazole-4-carboxylic acid); up-regulated (MMP-9 activity is significantly increased to 5.0 and 6.1times of the normal intestinal value 12 and 24 h after indomethacin administration, respectively)
Source tissue: small intestine
Names used: matrix metalloproteinase-9; MMP-9

Cuadrado, E.; Rosell, A.; Penalba, A.; Slevin, M.; Alvarez-Sabin, J.; Ortega-Aznar, A.; Montaner, J. Vascular MMP-9/TIMP-2 and neuronal MMP-10 up-regulation in human brain after stroke: a combined laser microdissection and protein array study (2009), J. Proteome Res., 8, 3191-3197.
Organisms: Homo sapiens
Substrates and products: Gelatin + H2O -> ?
Expression: up-regulated (MMP-9 is significantly increased in the infarcted tissue compared to the contralateral hemisphere after ischemic stroke)
Source tissue: brain
Names used: matrix metalloproteinase-9; MMP-9

Thomas, A.C.; Newby, A.C. Effect of matrix metalloproteinase-9 knockout on vein graft remodelling in mice (2009), J. Vasc. Res., 47, 299-308.
Organisms: Mus musculus
Substrates and products: Gelatin + H2O -> ?
Function: malfunction (while a lack of MMP-9 does not alter vein graft wall area or cellularity, grafts from MMP-9 knockout mice accumulate more collagen and have earlier linear expansive remodelling, possibly due to an early compensatory increase in MMP-2)
Names used: matrix metalloproteinase-9; MMP-9

Tian, W.; Kyriakides, T.R. Matrix metalloproteinase-9 deficiency leads to prolonged foreign body response in the brain associated with increased IL-1beta levels and leakage of the blood-brain barrier (2009), Matrix Biol., 28, 148-159.
Organisms: Mus musculus
Substrates and products: Gelatin + H2O -> ?; interleukin-1beta + H2O -> ?
Function: malfunction (matrix metalloproteinase-9 deficiency leads to prolonged foreign body response in the brain associated with increased IL-1beta levels and leakage of the blood-brain barrier, increased levels of interleukin-1beta and the delayed repair of blood-brain barrier are associated with prolongation of the foreign body response in MMP-9-null mice)
Source tissue: brain cortex
Names used: matrix metalloproteinase-9; MMP-9

Kyriakides, T.R.; Wulsin, D.; Skokos, E.A.; Fleckman, P.; Pirrone, A.; Shipley, J.M.; Senior, R.M.; Bornstein, P. Mice that lack matrix metalloproteinase-9 display delayed wound healing associated with delayed reepithelization and disordered collagen fibrillogenesis (2009), Matrix Biol., 28, 65-73.
Organisms: Mus musculus
Substrates and products: Gelatin + H2O -> ?
Function: malfunction (mice that lack matrix metalloproteinase-9 display delayed wound healing associated with delayed reepithelization and disordered collagen fibrillogenesis, MMP-9-null wounds display compromised reepithelialization, reduced clearance of fibrin clots and normal tensile strength)
Names used: matrix metalloproteinase-9; MMP-9

Zhao, F.; Zhang, Q.; Kang, C.; Cui, X.; Wang, T.; Xu, P.; Zhou, X.; Liu, J.; Song, X. Suppression of matrix metalloproteinase-9 expression by RNA interference inhibits SGC7901 gastric adenocarcinoma cell growth and invasion in vitro and in vivo (2010), Med. Oncol., 27, 774-784.
Organisms: Homo sapiens
Natural substrates and products: collagen type IV + H2O -> ?
Substrates and products: Gelatin + H2O -> ?
Function: malfunction (MMP-9 knockdown blocks SGC-7901 cells' invasion, migration and proliferation)
Source tissue: gastric adenocarcinoma cell; SGC-7901 cell; stomach
Application: medicine (MMP-9 is a potential therapeutic target for gastric adenocarcinomas)
Names used: matrix metalloproteinase-9; MMP-9

Madsen, E.L.; Bruun, J.M.; Skogstrand, K.; Hougaard, D.M.; Christiansen, T.; Richelsen, B. Long-term weight loss decreases the nontraditional cardiovascular risk factors interleukin-18 and matrix metalloproteinase-9 in obese subjects (2009), Metab. Clin. Exp., 58, 946-953.
Organisms: Homo sapiens
Expression: down-regulated (diet-induced long-term weight loss decreases MMP-9); up-regulated (matrix metalloproteinase-9 is significantly increased after 8 weeks of very low energy diet-induced weight loss)
Source tissue: serum
Application: medicine (MMP-9 is a nontraditional cardiovascular risk factor)
Names used: matrix metalloproteinase-9; MMP-9

Zhi, H.; Wang, H.; Ren, L.; Shi, Z.; Peng, H.; Cui, L.; Ma, G.; Ye, X.; Feng, Y.; Shen, C.; Zhai, X.; Zhang, C.; Zen, K.; Liu, N. Functional polymorphisms of matrix metallopeptidase-9 and risk of coronary artery disease in a Chinese population (2010), Mol. Biol. Rep., 37, 13-20.
Organisms: Homo sapiens
Function: physiological function (MMP-9 plays a pivotal role in vascular remodeling and development of atherosclerotic lesion)
Variants: variant genotypes -1562 CT/TT, 279 RQ/QQ, 574 PR/RR and 668 RQ/QQ have a 51% decreased risk of coronary artery disease; P574R (the mutant is associated with a non-significant decreased risk of coronary artery disease when compared with the wild type genotype); R279Q (the mutant is associated with a non-significant decreased risk of coronary artery disease when compared with the wild type genotype); R668Q (the mutant is associated with a non-significant decreased risk of coronary artery disease when compared with the wild type genotype)
Names used: matrix metalloproteinase-9; MMP-9

Wilson, T.J.; Nannuru, K.C.; Singh, R.K. Cathepsin G-mediated activation of pro-matrix metalloproteinase 9 at the tumor-bone interface promotes transforming growth factor-beta signaling and bone destruction (2009), Mol. Cancer Res., 7, 1224-1233.
Organisms: Mus musculus
Natural substrates and products: transforming growth factor-beta + H2O -> ? (MMP9 mediates activation of latent transforming growth factor-beta)
Substrates and products: Gelatin + H2O -> ?
Activators (+): cathepsin G (MMP9 is released in an inactive form and requires proteolytic activation, cathepsin G mediates activation of pro-matrix metalloproteinase 9)
Source tissue: Cl-66 cell
Names used: Matrix metalloproteinase 9; MMP9

Cheng, Y.C.; Kuo, W.W.; Wu, H.C.; Lai, T.Y.; Wu, C.H.; Hwang, J.M.; Wang, W.H.; Tsai, F.J.; Yang, J.J.; Huang, C.Y.; Chu, C.H. ZAK induces MMP-2 activity via JNK/p38 signals and reduces MMP-9 activity by increasing TIMP-1/2 expression in H9c2 cardiomyoblast cells (2009), Mol. Cell. Biochem., 325, 69-77.
Organisms: Homo sapiens
Inhibitors (-): TIMP-1/2
Expression: down-regulated (leucine-zipper and sterile-alpha motif kinase reduces MMP-9 activity by increasing TIMP-1/2 expression in H9c2 cardiomyoblast cells)
Source tissue: cardiomyoblast
Cloning: expression in H9C2 cell
Names used: matrix metalloproteinase-9; MMP-9

Pavlaki, M.; Giannopoulou, E.; Niarakis, A.; Ravazoula, P.; Aletras, A.J. Walker 256 cancer cells secrete tissue inhibitor of metalloproteinase-free metalloproteinase-9 (2009), Mol. Cell. Biochem., 328, 189-199.
Organisms: Rattus norvegicus
Substrates and products: Gelatin + H2O -> ?
Activators (+): 4-aminophenylmercuric acetate (after treatment with 4-aminophenylmercuric acetate, affinity-purified W-256 cell gelatinase is converted to a final processed form of 66000 Da)
Inhibitors (-): tissue inhibitor of metalloproteinase 1
Source tissue: Walker carcinoma 256 cell
Molecular weight: 66000 Da (active form of MMP-9, SDS-PAGE); 94000 Da (pro-MMP9, SDS-PAGE)
Names used: matrix metalloproteinase-9; MMP-9

Siskova, Z.; Yong, V.W.; Nomden, A.; van Strien, M.; Hoekstra, D.; Baron, W. Fibronectin attenuates process outgrowth in oligodendrocytes by mislocalizing MMP-9 activity (2009), Mol. Cell. Neurosci., 42, 234-242.
Organisms: Rattus norvegicus
Substrates and products: Gelatin + H2O -> ?
Activators (+): 4-aminophenylmercuric acetate (1 mM 4-aminophenylmercuric acetate-mediated activation of MMP-9 provokes autocatalytic cleavage of recombinant MMP-9); fibronectin (fibronectin enhances, in a PKC-dependent manner, the net activity of MMP-9, but not its expression)
Source tissue: oligodendrocyte; OLN-93 cell
Names used: matrix metalloproteinase-9; MMP-9

Vaisar, T.; Kassim, S.Y.; Gomez, I.G.; Green, P.S.; Hargarten, S.; Gough, P.J.; Parks, W.C.; Wilson, C.L.; Raines, E.W.; Heinecke, J.W. MMP-9 sheds the beta2 integrin subunit (CD18) from macrophages (2009), Mol. Cell. Proteomics, 8, 1044-1060.
Organisms: Mus musculus
Substrates and products: 60 S ribosomal protein L6 + H2O -> ?; alpha-amylase precursor + H2O -> ?; alpha-N-acetylglucosaminidase + H2O -> ?; amyloid protein precursor + H2O -> ?; amyloid-beta A4 protein precursor + H2O -> ?; arylsulfatase B precursor + H2O -> ?; beta-glucuronidase precursor + H2O -> ?; beta-hexosaminidase beta chain precursor + H2O -> ?; beta2 integrin subunit CD18 + H2O -> ?; cathepsin E precursor + H2O -> ?; CD316 antigen + H2O -> ?; DGRNIYNIHVEDSLECVKGPNVAA + H2O -> ?; ECVKGPNVAAIVGGT + H2O -> ECVKGPNVAA + IVGGT; epididymis-specific alpha-mannosidase precursor + H2O -> ?; Golgi apparatus protein 1 precursor + H2O -> ?; lipase A + H2O -> ?; N-acetylglucosamine-6-sulfatase precursor + H2O -> ?; pancreatic alpha-amylase isozyme + H2O -> ?; peroxiredoxin 4 + H2O -> ?; platelet factor 4 precursor + H2O -> ?; retinoic acid early inducible protein 1 alpha-precursor + H2O -> ?; retinoid-inducible serine carboxypeptidase precursor + H2O -> ?
Inhibitors (-): EDTA (complete inhibition at 10 mM)
Source tissue: M9A cell; macrophage; RAW-264.7 cell
Names used: gelatinase B; matrix metalloproteinase-9; MMP-9

Lee, H.; Park, J.W.; Kim, S.P.; Lo, E.H.; Lee, S.R. Doxycycline inhibits matrix metalloproteinase-9 and laminin degradation after transient global cerebral ischemia (2009), Neurobiol. Dis., 34, 189-198.
Organisms: Mus musculus
Substrates and products: Gelatin + H2O -> ?; Laminin + H2O -> ?
Inhibitors (-): doxycyclin (doxycycline significantly inhibits MMP-9 activity in gel zymography and also suppressed in situ gelatinase activity)
Source tissue: hippocampus
Molecular weight: 97000 Da (SDS-PAGE)
Names used: matrix metalloproteinase-9; MMP-9

Kim, G.W.; Kim, H.J.; Cho, K.J.; Kim, H.W.; Cho, Y.J.; Lee, B.I. The role of MMP-9 in integrin-mediated hippocampal cell death after pilocarpine-induced status epilepticus (2009), Neurobiol. Dis., 36, 169-180.
Organisms: Mus musculus
Substrates and products: beta1-integrin + H2O -> ?; Gelatin + H2O -> ?
Inhibitors (-): MMP-9 inhibitor I (highly specific inhibition of MMP-9); Phenanthroline
Expression: up-regulated (MMP-9 expression and activity significantly increase on day 3 after status epilepticus after pilocarpine injection)
Source tissue: hippocampus
Molecular weight: 88000 Da (active form of MMP-9, SDS-PAGE); 96000 Da (proMMP-9, SDS-PAGE)
Application: medicine (MMP-9 is a promising target for a neuroprotective approach to preventing seizure-induced hippocampal damage)
Names used: matrix metalloproteinase-9; MMP-9

Kim, S.Y.; Woo, M.S.; Park, J.S.; Kim, H.S. Regulation of matrix metalloproteinase-9 gene expression in MPP+- or 6-OHDA-treated human neuroblastoma SK-N-BE(2)C cells (2010), Neurochem. Int., 56, 437-442.
Organisms: Homo sapiens
Substrates and products: Gelatin + H2O -> ?
Expression: up-regulated (0.025-0.1 mM 6-hydroxydopamine and 0.05-0.5 mM 1-methyl-4-phenylpyridinium ion increase MMP-9 gene expression in a dose-dependent manner by inducing nuclear factor-kappaB and AP-1 binding to the MMP-9 promoter, N-acetylcysteine suppresses both 6-hydroxydopamine- and 1-methyl-4-phenylpyridinium ion-induced MMP-9 promoter activities, LY294002, suppresses 6-hydroxydopamine- and 1-methyl-4-phenylpyridinium ion-induced MMP-9 promoter activities, whereas SB203580 inhibits 6-hydroxydopamine-, but not 1-methyl-4-phenylpyridinium ion-induced promoter activity, neither PD98059 nor SP600125 influence 6-hydroxydopamine or 1-methyl-4-phenylpyridinium ion-induced MMP-9 promoter activity)
Source tissue: neuroblastoma cell; SK-N-BE(2)C cell
Application: medicine (controlling MMP-9 expression has therapeutic potential in Parkinson's disease)
Names used: matrix metalloproteinase-9; MMP-9

Rybakowski, J.K.; Skibinska, M.; Leszczynska-Rodziewicz, A.; Kaczmarek, L.; Hauser, J. Matrix metalloproteinase-9 gene and bipolar mood disorder (2009), Neuromolecular Med., 11, 128-132.
Organisms: Homo sapiens
Variants: patients with bipolar mood disorder had significant preponderance of T allele versus C allele of 1562C/T polymorphism of the MMP-9 gene
Names used: matrix metalloproteinase-9; MMP-9

Cheng, G.; Zhang, X.; Gao, D.; Jiang, X.; Dong, W. Resveratrol inhibits MMP-9 expression by up-regulating PPAR alpha expression in an oxygen glucose deprivation-exposed neuron model (2009), Neurosci. Lett., 451, 105-108.
Organisms: Mus musculus
Substrates and products: Gelatin + H2O -> ?
Expression: down-regulated (resveratrol (i.e. trans-3,4',5-trihydroxystilbene) inhibits MMP-9 mRNA and protein expression in a concentration-dependent manner (0.0025-0.01 mM) by up-regulating peroxisome proliferators-activated receptor alpha expression, The effect of resveratrol on MMp-9 can be offset partially by MK886); peroxisome proliferators-activated receptor gamma antagonist GW9662 has little effect on MMP-9 expression
Source tissue: brain
Names used: matrix metalloproteinase-9; MMP-9

Joo, S.H.; Kwon, K.J.; Kim, J.W.; Kim, J.W.; Hasan, M.R.; Lee, H.J.; Han, S.H.; Shin, C.Y. Regulation of matrix metalloproteinase-9 and tissue plasminogen activator activity by alpha-synuclein in rat primary glial cells (2010), Neurosci. Lett., 469, 352-356.
Organisms: Rattus norvegicus
Substrates and products: Gelatin + H2O -> ?
Expression: up-regulated (monomeric alpha-synuclein dose-dependently increases MMP-9 activity as well as mRNA level from cultured rat primary astrocytes and microglial cells (about 3fold stimulation at 200 nM). Same concentration of alpha-synuclein aggregates do not induce MMP-9 activity)
Source tissue: astrocyte; glial cell; primary cell
Names used: matrix metalloproteinase-9; MMP-9

Hadassah, J.; Bhuvaneshwari, N.; Rao, U.; Sehgal, P.K. Evaluation of succinylated collagen bandage lenses in corneal healing by the expression of matrix metalloproteinases (MMP-2 and MMP-9) in tear fluid (2009), Ophthalmic Res., 42, 64-72.
Organisms: Homo sapiens
Substrates and products: Gelatin + H2O -> ?
Expression: down-regulated (there is significant reduction in MMP-9 expression on day 7 in all cases, it decreases considerably on day 14 and is almost negligible on day 21 reflecting corneal healing with succinylated collagen bandage lenses)
Source tissue: tear
Names used: gelatinase B; matrix metalloproteinase-9; MMP-9

Liu, C.J.; Chang, K.W.; Lin, S.C.; Cheng, H.W. Presurgical serum levels of matrix metalloproteinase-9 and vascular endothelial growth factor in oral squamous cell carcinoma (2009), Oral Oncol., 45, 920-925.
Organisms: Homo sapiens
Source tissue: serum
Application: medicine (pretreatment serum levels of MMP-9 are powerful prognostic markers in patients with oral squamous cell carcinoma, patients with MMP-9 serum levels higher than median have significantly shorter overall survival than those with levels lower than median)
Names used: matrix metalloproteinase-9; MMP-9

Annabi, B.; Lachambre, M.P.; Plouffe, K.; Moumdjian, R.; Beliveau, R. Propranolol adrenergic blockade inhibits human brain endothelial cells tubulogenesis and matrix metalloproteinase-9 secretion (2009), Pharmacol. Res., 60, 438-445.
Organisms: Homo sapiens
Substrates and products: Gelatin + H2O -> ?
Expression: down-regulated (propranolol significantly reduces MMP-9 secretion upon treatment with phorbol 12-myristate 13-acetate which is correlated with a decrease in MMP-9 gene expression)
Source tissue: brain microvascular endothelial cell; glioblastoma cell
Names used: matrix metalloproteinase-9; MMP-9

Kim, S.; Choi, J.H.; Lim, H.I.; Lee, S.K.; Kim, W.W.; Kim, J.S.; Kim, J.H.; Choe, J.H.; Yang, J.H.; Nam, S.J.; Lee, J.E. Silibinin prevents TPA-induced MMP-9 expression and VEGF secretion by inactivation of the Raf/MEK/ERK pathway in MCF-7 human breast cancer cells (2009), Phytomedicine, 16, 573-580.
Organisms: Homo sapiens
Substrates and products: Gelatin + H2O -> ?
Expression: down-regulated (12-O-tetradecanoyl phorbol-13-acetate-induced MMP-9 expression is decreased by 324.8% by 0.1 mM silibinin); up-regulated (10 nM 12-O-tetradecanoyl phorbol-13-acetate induces MMP-9 expression (9728.9% of the control) after 24 h by the suppression of the Raf/MEK/ERK pathway in MCF-7 human breast cancer cells, 12-O-tetradecanoyl phorbol-13-acetate-induced MMP-9 expression is significantly inhibited by UO126, but not by SP600125 and SB203580)
Source tissue: breast cancer cell; MCF-7 cell
Names used: matrix metalloproteinase-9; MMP-9

Shinto, L.; Marracci, G.; Baldauf-Wagner, S.; Strehlow, A.; Yadav, V.; Stuber, L.; Bourdette, D. Omega-3 fatty acid supplementation decreases matrix metalloproteinase-9 production in relapsing-remitting multiple sclerosis (2009), Prostaglandins Leukot. Essent. Fatty Acids, 80, 131-136.
Organisms: Homo sapiens
Substrates and products: Gelatin + H2O -> ?
Expression: down-regulated (immune cell secretion of MMP-9 decreases by 58% after 3 months of omega-3 fatty acid supplementation when compared with baseline levels in patients with relapsing-remitting multiple sclerosis)
Source tissue: serum
Names used: matrix metalloproteinase-9; MMP-9

Konrad, L.; Scheiber, J.A.; Schwarz, L.; Schrader, A.J.; Hofmann, R. TGF-beta1 and TGF-beta2 strongly enhance the secretion of plasminogen activator inhibitor-1 and matrix metalloproteinase-9 of the human prostate cancer cell line PC-3 (2009), Regul. Pept., 155, 28-32.
Organisms: Homo sapiens
Substrates and products: Gelatin + H2O -> ?
Expression: up-regulated (10 ng/ml transforming growth factor-beta1 and 10 ng/ml transforming growth factor-beta2 enhance the secretion of matrix metalloproteinase-9 in PC-3 cells 5.4fold and 4.3fold, respectively)
Source tissue: PC-3 cell; prostate cancer cell
Names used: matrix metalloproteinase-9; MMP-9